Caption: Neurodegenerative pathways in acquired epilepsy. A brain insult triggers a cascade of mechanisms that may be involved in the development of acquired epilepsy, and five neurodegenerative pathways implicated in the development of acquired epilepsy, (1) AMPA mechanisms, (2) tau‐based mechanisms, (3) amyloid‐β pathways, (4) mTOR pathway, and (5) neuroinflammatory mediators, are reviewed in this manuscript as they represent potential targets for drug development
Paper: Neurodegenerative pathways as targets for acquired epilepsy therapy development. Pablo M. Casillas‐Espinosa, et al. Epilepsia Open. 2020 Jun;5(2):138-154. PMC7278567, F1
Pathway figure: Neurodegenerative pathways in acquired epilepsy
